Kinase: JAK3 (Janus kinase 3)
Species: Homo sapiens
Database: PhosphoSitePlus kinase-substrate dataset
Notation: residue and position, then seven residues on each side, with modifiable residues in lower case

Substrates (11):
- CTNNB1 (catenin beta 1): Y86 VADIDGQyAMTRAQR (in vivo and in vitro); Y30 sHWQQQsyLDsGIHs (in vivo and in vitro); Y64 VDTsQVLyEWEQGFS (in vivo and in vitro)
- ELAVL1 (ELAV like RNA binding protein 1): Y68 LGyGFVNyVTAkDAE in RRM_1 (in vitro); Y200 VALLsQLyHsPArrF (in vitro); Y63 VAGHSLGyGFVNyVT in RRM_1 (in vitro)
- EZH2 (enhancer of zeste 2 polycomb repressive complex 2 subunit): Y244 AEELKEKyKELTEQQ in PRC2_HTH_1 (in vivo)
- JAK1 (Janus kinase 1): Y1034 AIEtDkEyytVkDDR in PK_Tyr_Ser-Thr (in vitro); Y1035 IEtDkEyytVkDDRD in PK_Tyr_Ser-Thr (in vitro)
- JAK3 (Janus kinase 3): Y980 LLPLDkDyyVVREPG in PK_Tyr_Ser-Thr (in vivo and in vitro); Y939 QICkGMEyLGSRRCV in PK_Tyr_Ser-Thr (in vivo and in vitro); Y785 NSLIsSDyELLSDPT (in vivo and in vitro); Y904 SLRLVMEyLPSGCLR in PK_Tyr_Ser-Thr (in vivo and in vitro); Y981 LPLDkDyyVVREPGQ in PK_Tyr_Ser-Thr (in vivo and in vitro)
- NFATC1 (nuclear factor of activated T cells 1): Y371 ADFAPEDySSFQHIR (in vivo and in vitro)
- PLD2 (phospholipase D2): Y415 ALGINSGysKRALML (in vivo and in vitro)
- SHC1 (SHC adaptor protein 1): Y410 STTTPGQyVLTGLQS in SH2 (in vivo); Y448 SVSHLISyHMDNHLP in SH2 (in vivo)
- SIGLEC10 (sialic acid binding Ig like lectin 10): Y597 RHstILDyINVVPTA (in vitro); Y667 ESQEELHyATLNFPG (in vitro); Y691 PKGTQADyAEVKFQ_ (in vitro)
- STAT1 (signal transducer and activator of transcription 1): Y701 DGPkGtGyIktELIs (in vivo and in vitro)
- STAT5A (signal transducer and activator of transcription 5A): Y694 LAkAVDGyVkPQIkQ (in vivo)
